Target: NCR1
Organism: Homo sapiens
Identifier: O76036
Protein name: Natural cytotoxicity triggering receptor 1

Regulation collected from pathway and interaction resources:
1. CD4 (T-cell surface glycoprotein CD4) acts on NCR1 [Cellinker; PMID 32589946]
2. CFP (Properdin) acts on NCR1 [connectomeDB2020; PMID 28480349]
3. SIGLEC6 (Sialic acid-binding Ig-like lectin 6) acts on NCR1 [Cellinker; PMID 32589946]
4. HNF1A (Hepatocyte nuclear factor 1-alpha) induces transcription of NCR1 [ExTRI, NTNU.Curated; PMID 24038093]
5. RUNX3 (Runt-related transcription factor 3) induces transcription of NCR1 [ExTRI, NTNU.Curated; PMID 22253448]
6. Binding partners, no direction known: CD247 [HPRD, InnateDB, KEGG, Wang; PMID 9625766, 15778339]; FCER1G [HINT, HPRD, InnateDB, KEGG, Wang; PMID 10049942, 15778339]; TRAPPC9 [Cui2007, Wang]; VIM [IntAct, Lit-BM-17; PMID 17056548]

Intercellular roles and location: adhesion, cell adhesion, cell surface, extracellular, intracellular, plasma membrane, plasma membrane transmembrane, receptor, transmembrane, transmembrane predicted